MNXR137338: Ribonucleoside-diphosphate reductase large chain 1

Reaction: GDP (MNXM1103285) + thioredoxin dithiol (MNXM155) = dGDP (MNXM436) + trdox (MNXM729079) + H2O (WATER)
Not balanced or not checked.
Compounds:
- GDP (MNXM1103285; chebi:58189), C10H12N5O11P2, charge -3, SMILES NC1=NC2=C(N=CN2[C@@H]2O[C@H](COP(=O)([O-])OP(=O)([O-])[O-])[C@@H](O)[C@H]2O)C(=O)N1
- thioredoxin dithiol (MNXM155; chebi:15967)
- dGDP (MNXM436; chebi:58595), C10H12N5O10P2, charge -3, SMILES NC1=NC2=C(N=CN2[C@H]2C[C@H](O)[C@@H](COP(=O)([O-])OP(=O)([O-])[O-])O2)C(=O)N1
- trdox (MNXM729079; seedM:cpd11420), C10H13N4O4S2*4, charge 1, SMILES [*][NH2+][C@H]1CSSC[C@@H](C([*])=O)NC(=O)[C@H]([*])NC(=O)[C@H]([*])NC1=O
- H2O (WATER; mnx:WATER), H2O, charge 0, SMILES [H]O[H]

The same reaction in each source database:
- ModelSEED rxn13079 (Ribonucleoside-diphosphate reductase large chain 1; RNR1_2): GDP + thioredoxin-dithiol = H2O + dGDP + trdox
